kenpaullone
Homo sapiens, Comparative Toxicogenomics Database, MeSH C119620

Kenpaullone results in increased expression of mRNA:
- BMPR2, TFRC (PMID 25633564)
- KLK3 (PMID 21111724)

Kenpaullone results in decreased activity of protein:
- CDK2, GSK3B, LCK (PMID 12534346)

Kenpaullone results in decreased expression of mRNA:
- FURIN, HAMP, TFR2 (PMID 25633564)

Kenpaullone analog affects the localization of protein:
- AR, CTNNB1 (PMID 21111724)

Kenpaullone results in increased expression of protein:
- ABCB1 (PMID 18624906)

Kenpaullone analog results in increased activity of protein:
- AR (PMID 21111724)

Kenpaullone results in decreased secretion of protein modified form:
- HAMP (PMID 25633564)

Interactions in context:
- kenpaullone inhibits the reaction [BMP6 protein results in increased secretion of HAMP protein modified form] (PMID 25633564)
- kenpaullone inhibits the reaction [fipronil results in increased activity of CASP3 protein] (PMID 21296133)
- kenpaullone inhibits the reaction [fipronil results in decreased phosphorylation of GSK3B protein] (PMID 21296133)
- kenpaullone inhibits the reaction [IL6 protein results in increased expression of HAMP mRNA] (PMID 25633564)
